MNXR205806: reaction in the MetaNetX namespace

Reaction: hydrogencarbonate [side 1] + Hyocholic acid; gamma-Muricholate [side 2] = hydrogencarbonate [side 2] + Hyocholic acid; gamma-Muricholate [side 1]
Mass and charge balanced. Transport between compartments.

The same reaction in each source database:
- VMH HYOCHOLt: Bicarbonate [cytosol] + Hyocholic acid; gamma-Muricholate [extracellular] => Bicarbonate [extracellular] + Hyocholic acid; gamma-Muricholate [cytosol]
